methymycin biosynthetic gene cluster from Streptomyces venezuelae (MIBiG BGC0000094)

Organism: Streptomyces venezuelae (NCBI taxon 54571)
Biosynthetic class: PKS, Type I; saccharide, hybrid/tailoring
Locus: AF079138.1. Evidence linking the locus to the compound: Enzymatic assays
Annotation: completeness partial, quality questionable.

Compounds
methymycin: C25H43NO7, 469.3040 Da; SMILES CC[C@H]1OC(=O)[C@H](C)[C@@H](O[C@@H]2O[C@H](C)C[C@@H]([C@H]2O)N(C)C)[C@@H](C)C[C@@H](C)C(=O)\C=C\[C@]1(C)O; bioactivity: antibacterial; database ids npatlas:NPA01238

Genes, in cluster order
pikR2 (AAC69327.1; 322 aa, + strand): rRNA methyltransferase PikR2. predicted role: resistance
pikR1 (AAC69328.1; 336 aa, - strand): rRNA methyltransferase PikR1. predicted role: resistance
pikAI (AAC69329.1; 4613 aa, + strand): type I polyketide synthase PikAI. predicted role: biosynthetic; domain order PKS_KS(Hybrid-KS) - PKS_AT - PKS_PP - PKS_KS(Modular-KS) - PKS_AT - PKS_DHt - PKS_KR - ACP - PKS_KS(Modular-KS) - PKS_AT - PKS_DH - PKS_KR - PKS_PP
pikAII (AAC69330.1; 3739 aa, + strand): type I polyketide synthase PikAII. predicted role: biosynthetic; domain order PKS_Docking_Nterm - PKS_KS(Modular-KS) - PKS_AT - PKS_KR - PKS_PP - PKS_KS(Modular-KS) - PKS_AT - PKS_DH - PKS_ER - PKS_KR - PKS_PP - PKS_Docking_Cterm
pikAIII (AAC69331.1; 1562 aa, + strand): type I polyketide synthase PikAIII. predicted role: biosynthetic; domain order PKS_Docking_Nterm - PKS_KS(Modular-KS) - PKS_AT - PKS_KR - ACP - PKS_Docking_Cterm
pikAIV (AAC69332.1; 1346 aa, + strand): type I polyketide synthase PikAIV. predicted role: biosynthetic; domain order PKS_KS(Modular-KS) - PKS_AT - ACP - Thioesterase
pikAV (AAC69333.1; 281 aa, + strand): thioesterase II PikAV. predicted role: biosynthetic, additional; domain order Thioesterase

Assembly line
Module 0 on pikAI (PKS modular): ketosynthase - acyltransferase - ACP
Module 1 on pikAI (PKS modular): ketosynthase - acyltransferase - ketoreductase (stereochemistry A) - ACP
Module 2 on pikAI (PKS modular): ketosynthase - acyltransferase - dehydratase - ketoreductase (stereochemistry B) - ACP
Module 3 on pikAII (PKS modular): ketosynthase - acyltransferase - ketoreductase - ACP
Module 4 on pikAII (PKS modular): ketosynthase - acyltransferase - dehydratase - enoylreductase - ketoreductase (stereochemistry B) - ACP
Module 5 on pikAIII (PKS modular): ketosynthase - acyltransferase - ketoreductase (stereochemistry B) - ACP
Module 6 on pikAIV (PKS modular): ketosynthase - acyltransferase - ACP

References: PMID 9770448